Biosynthesis of DPAn-3-derived protectins and resolvins

Organism: Homo sapiens
Source: Reactome R-HSA-9026286; GO: lipoxygenase pathway (GO:0019372)

The polyunsaturated fatty acid (PUFA) ω-3 cis-7,10,13,16,19-docosapentaenoic acid (DPAn-3) is an intermediate in the biosynthesis of docosahexaenoic acid (DHA) from eicosapentaenoic acid (EPA) and is also a precursor for the production of novel bioactive mediators. The proposed biosynthesis of resolvins and protectins derived from DPAn-3 is described here (Dalli et al. 2013, Hansen et al. 2017, Vik et al. 2017). 15-lipoxygenase oxygenates DPAn-3 to its 17(S) hydroperoxy epimer from which resolvins and protectins are formed via a combination of oxygenation, reduction and hydrolysis reactions (Dalli et al. 2013). The products of the ω-3 isomer were characterised based on docosahexaenoic acid (DHA)-derived resolvins and protectins (Serhan et al. 2002) and were demonstrated to have similar potent systemic anti-inflammatory and tissue protective actions as DHA-derived specialised proresolving mediators (SPMs) (Dalli et al. 2013). The same biosynthetic route as DHA-derived SPMs is probably how DPAn-3 products are also formed (Dalli et al. 2013).
Evidence (PubMed): 12391014, 28602942, 28408222, 23736886

Part of: Biosynthesis of DPAn-3 SPMs

Steps in order:

Step 1: ALOX15 oxidises DPAn-3 to 17(S)-Hp-DPAn-3
DPAn-3 + O2 → 17(S)-Hp-DPAn-3
Location: cytosol
Catalysed by: ALOX15, arachidonate 15-lipoxygenase activity (EC 1.13.11.33)
At sites of injury, 15 lipoxygenase (ALOX15) can oxygenate ω-3 docosapentaenoic acid (DPAn-3) to form the 17(S) epimer 17(S)-hydroperoxy docosapentaenoic acid (17(S)-Hp-DPAn-3) in neutrophils (Dalli et al. 2013). The formations of individual hydroperoxy intermediates are supported by chemical synthesis experiments (Aursnes et al. 2014, Primdahl et al. 2017) and are the pivotal intermediates in the production of DPAn-3 derived protectins and resolvins.
Where:
  DPAn-3 = (7Z,10Z,13Z,16Z,19Z)-docosapentaenoate
  17(S)-Hp-DPAn-3 = (7Z,10Z,13Z,15E,17S,19Z)-17-hydroperoxydocosapentaenoate
Evidence (PubMed): 24576195, 28980694, 23736886
Next: step 2, step 7

Step 2: ALOX5 oxidises 17(S)-Hp-DPAn-3 to 7,17-diHp-DPAn-3
O2 + 17(S)-Hp-DPAn-3 → 7,17-diHp-DPAn-3
Location: cytosol
Catalysed by: ALOX5(1-674), oxidoreductase activity, acting on single donors with incorporation of molecular oxygen (EC 1.13)
In an alternative route to the production of protectins PD1n-3DPA and PD2n-3DPA, 17(S)-hydroperoxy-docosapentaenoic acid (17(S)-Hp-DPAn-3) can be further oxygenated by a lipoxygenase to form 7,17-dihydroperoxy-docosapentaenoic acid (7,17-diHp-DPAn-3) (Dalli et al. 2013). Although this is a proposed biosynthetic route, it is assumed DPAn-3-derived SPMs follow a similar synthesis route to DHA- and EPA-derived SPMs therefore the lipoxygenase could be the dual-functional 5-lipoxygenase (ALOX5).
Where:
  7,17-diHp-DPAn-3 = (8E,10Z,13Z,15E,19Z)-7,17-bis(hydroperoxy)docosapentaenoate
Evidence (PubMed): 23736886
Next: step 5, step 3

Step 3: ALOX5 dehydrogenates 7,17-diHp-DPAn-3 to 7,8-epoxy,17-HDPAn-3
7,17-diHp-DPAn-3 + NADP+ → NADPH + 7,8-epoxy,17-HDPAn-3
Location: cytosol
Catalysed by: ALOX5(1-674), oxidoreductase activity, acting on single donors with incorporation of molecular oxygen (EC 1.13)
Instead of the dihydroperoxy intermediate being reduced, a lipoxygenase may mediate hydrogen abstraction from 7,17-dihydroperoxy-docosapentaenoic acid (7,17-diHp-DPAn-3) to form 7,8-epoxy, 17-hydroxydocosapentaenoic acid (7,8-epoxy,17-HDPAn-3) (Dalli et al. 2013). Although this is a proposed biosynthetic route for the formation of DPA-n-3 resolvins, it is assumed DPAn-3-derived SPMs follow a similar synthesis route to DHA- and EPA-derived SPMs and therefore, the lipoxygenase could be the dual-functional 5-lipoxygenase (ALOX5).
Where:
  7,8-epoxy,17-HDPAn-3 = 7,8-epoxy,17-hydroxy-(9E,11E,13Z,15E,19Z)-docosapentaenoate
Evidence (PubMed): 23736886
Next: step 4

Step 4: Epoxide hydrolase hydrolyses 7,8-epoxy-HDPAn-3 to RvD1n-3DPA or RvD2n-3DPA
7,8-epoxy,17-HDPAn-3 + H2O → RvD1n-3DPA, RvD2n-3DPA
Location: cytosol
Catalysed by: Epoxide hydrolase, epoxide hydrolase activity (EC 3.3.2.10)
In neutrophils, an epoxide hydrolase is thought to hydrolyse 7,8-epoxy-17-hydroxydocosapentaenoic acid (7,8-epoxy-HDPAn-3) to either of the resolvins 7,8,17-trihydroxy-docosapentaenoic acid (RvD1n-3DPA) or 7,16,17-trihydroxy-docosapentaenoic acid (RvD2n-3DPA) (Dalli et al. 2013). Treatment of induced inflammation in mice with RvD1n-3DPA and RvD2n-3DPA reduced neutrophil infiltration and adhesion and enhanced macrophage phagocytosis; all key steps in inflammatory resolution (Dalli et al. 2013, Gobbetti et al. 2017). Although this is a proposed biosynthetic route for the formation of DPA-n-3 resolvins, it is assumed DPAn-3-derived SPMs follow a similar synthesis route to DHA- and EPA-derived SPMs.
Where:
  RvD1n-3DPA, RvD2n-3DPA = any of RvD1n-3DPA, RvD2n-3DPA
  RvD1n-3DPA = (7S,8,17S)-trihydroxy-(15E,19Z)-docosa-9,11,13,15,19-pentaenoate
  RvD2n-3DPA = 7,16,17-trihydroxy-(14E,19Z)-docosa-8,10,12,14,19-pentaenoate
Evidence (PubMed): 28356517, 23736886
Next: step 6

Step 5: Hydroperoxy reductase reduces 7,17-diHp-DPAn-3 to RvD5n-3DPA
7,17-diHp-DPAn-3 + XH2 → oxidised acceptor + RvD5n-3DPA
Location: cytosol
Catalysed by: Hydroperoxy reductase, oxidoreductase activity (EC 1)
A hydroperoxy reductase probably reduces 7,17-dihydroperoxy-docosapentaenoic acid (7,17-diHp-DPAn-3) to the resolvin 7,17-dihydroxy-docosapentaenoic acid (RvD5n-3DPA) (Dalli et al. 2013). Treatment with RvD5n-3DPA reduced colitis and intestinal ischemia/reperfusion-induced inflammation in mice and reduced human neutrophil-endothelial cell interactions with TNF-α-activated human endothelial monolayers (Gobbetti et al. 2017). Although this is a proposed biosynthetic route for the formation of DPA-n-3 resolvins, it is assumed DPAn-3-derived SPMs follow a similar synthesis route to DHA- and EPA-derived SPMs.
Where:
  RvD5n-3DPA = 7,17-dihydroxy-(8Z,15E,19Z)-docosa-8,10,13,15,19-pentaenoate
Evidence (PubMed): 28356517, 23736886
Next: step 6

Step 6: DPAn-3 resolvins translocate from cytosol to extracellular region
DPAn-3 resolvins [cytosol] → DPAn-3 resolvins [extracellular region]
To produce their pro-resolving effects, DPAn-3 derived resolvins (RvD1n-3DPA, RvD2n-3DPA and RvD5n-3DPA) are released into the exudate of local inflammation sites (Dalli et al. 2013, Vik et al. 2017). The mechanism of translocation is unknown.
Where:
  DPAn-3 resolvins = any of RvD1n-3DPA, RvD2n-3DPA, RvD5n-3DPA
Evidence (PubMed): 28408222, 23736886

Step 7: ALOX5 dehydrogenates 17(S)-Hp-DPAn-3 to 16(S),17(S)-epoxy-DPAn-3
17(S)-Hp-DPAn-3 + NADP+ → NADPH + 16(S),17(S)-epoxy-DPAn-3
Location: cytosol
Catalysed by: ALOX5(1-674), oxidoreductase activity, acting on single donors with incorporation of molecular oxygen (EC 1.13)
In neutrophils, an unknown lipoxygenase may mediate hydrogen abstraction from 17(S)-hydroperoxy-docosapentaenoic acid (17(S)-Hp-DPAn-3) to form 16(S),17(S)-epoxy-docosapentaenoic acid (16(S),17(S)-epoxy-DPAn-3) (Dalli et al. 2013). If, as assumed, DPA metabolism follows the same path as DHA metabolism, the lipoxygenase could be the dual-functional 5-lipoxygenase (ALOX5). The formation of this epoxy intermediate is supported by chemical synthesis experiments (Aursnes et al. 2014, Primdahl et al. 2017).
Where:
  16(S),17(S)-epoxy-DPAn-3 = (16S,17S)-epoxy-(7Z,10Z,12E,14E,19Z)-docosapentaenoate
Evidence (PubMed): 24576195, 28980694, 23736886
Next: step 8

Step 8: Epoxide hydrolase hydrolyses 16(S),17(S)-epoxy-DPAn-3 to PD1n-3DPA or PD2n-3DPA
16(S),17(S)-epoxy-DPAn-3 + H2O → PD1n-3DPA,PD2n-3DPA
Location: cytosol
Catalysed by: Epoxide hydrolase, epoxide hydrolase activity (EC 3.3.2.10)
In neutrophils, an epoxide hydrolase can hydrolyse 16(S),17(S)-epoxy-docosapentaenoic acid (16(S),17(S)-epoxy-DPAn-3) to either 10(R),17(S)-dihydroxy-docosapentaenoic acid (PD1n-3DPA) or 16,17(S)-dihydroxy-docosapentaenoic acid (PD2n-3DPA) (Dalli et al. 2013). The formation of these protectins is supported by chemical synthesis experiments (Aursnes et al. 2014, Primdahl et al. 2017). These DPAn-3-derived protectins demonstrate potent anti-inflammatory activities together with pro-resolving actions, stimulating human macrophage phagocytosis and efferocytosis (Dalli et al. 2013, Aursnes et al. 2014, Primdahl et al. 2017, Gobbetti et al. 2017).
Where:
  PD1n-3DPA,PD2n-3DPA = any of PD1n-3DPA, PD2n-3DPA
  PD1n-3DPA = (10R,17S)-dihydroxy-(7Z,11E,13E,15Z,19Z)-docosapentaenoate
  PD2n-3DPA = 16,17(S)-dihydroxy-(7Z,10Z,13E,14E,19Z)-docosapentaenoate
Evidence (PubMed): 24576195, 28980694, 28356517, 23736886
Next: step 9

Step 9: PD1n-3, PD2n-3 translocate from cytosol to extracellular region
PD1n-3DPA,PD2n-3DPA [cytosol] → PD1n-3DPA,PD2n-3DPA [extracellular region]
To produce their pro-resolving effects, DPAn-3 derived protectins (PD1n-3 and PD2n-3) are released into the exudate of local inflammation sites (Dalli et al. 2013, Vik et al. 2017). The mechanism of translocation is unknown.
Evidence (PubMed): 28408222, 23736886

Members (2): ALOX15, ALOX5